Regulated entity: CDH1
Type: protein
Organism: Homo sapiens
Identifier: P12830
Protein name: Cadherin-1

Curated causal relations that act on it:
- Cell-Cell_contact (stimulus) up-regulates CDH1 (indirect).
  Evidence (PMID 24532814; Homo sapiens): Adherens junctions and the cadheriBeta-catenin complex have been found to activate the Hippo signaling pathway and inhibit cell growth. Cadherin-mediated stimulation of the Hippo signaling pathway requires cadherin ligation and the formation of a homophilic bond – consistent with a role in cell-cell contact – and works owing to phosphorylation of YAP by Lats and nuclear exclusion of YAP.
- ANK3 (Ankyrin-3) up-regulates the activity of CDH1 by binding.
  Evidence (PMID 17620337; Homo sapiens, HEK-293 cell): Ankyrin-G is a molecular partner of E-cadherin in epithelial cells and early embryos. Ankyrin-G also recruits beta-2-spectrin to E-cadherin-beta-catenin complexes, thus providing a direct connection between E-cadherin and the spectrin/actin skeleton.
- ARVCF (Splicing regulator ARVCF) stabilizes CDH1 by binding.
  Evidence (PMID 14610055; Homo sapiens, HCT-116 cell): To clarify the role of p120 in mammalian cells, we have knocked down p120 with siRNA in cells expressing epithelial (E-), placental (P-), neuronal (N-), and vascular endothelial (VE-) cadherins. We report that each of these cadherins, as well as α- and β-catenins, were rapidly degraded in the absence of p120, resulting in loss of cell–cell adhesion. The effect was clearly dose dependent, indicating that p120 expression levels may directly determine cadherin levels. Degradation of p120-uncoupled cadherin occurred after its arrival at the surface, indicating that p120 regulates cadherin turnover at the level of internalization or recycling. p120 homologues ARVCF and δ-catenin could substitute for p120, so at least one family member is likely required to maintain adhesion. Thus, cadherin complexes are rapidly turned over and degraded in mammalian cells in the absence of direct interaction with p120 or a p120 family member.
- CTNND1 (Catenin delta-1) stabilizes CDH1 by binding.
  Evidence (PMID 14610055; Homo sapiens, epithelial cell): P120 regulates E-cadherin turnover at the cell membrane. Because direct binding of p120 to E-cadherin is required, it is possible that p120 binding blocks the interaction of an unknown binding partner (or event) that targets E-cadherin for degradation
- CTNND2 (Catenin delta-2) stabilizes CDH1 by binding.
  Evidence (PMID 14610055; Homo sapiens, HCT-116 cell): To clarify the role of p120 in mammalian cells, we have knocked down p120 with siRNA in cells expressing epithelial (E-), placental (P-), neuronal (N-), and vascular endothelial (VE-) cadherins. We report that each of these cadherins, as well as α- and β-catenins, were rapidly degraded in the absence of p120, resulting in loss of cell–cell adhesion. The effect was clearly dose dependent, indicating that p120 expression levels may directly determine cadherin levels. Degradation of p120-uncoupled cadherin occurred after its arrival at the surface, indicating that p120 regulates cadherin turnover at the level of internalization or recycling. p120 homologues ARVCF and δ-catenin could substitute for p120, so at least one family member is likely required to maintain adhesion. Thus, cadherin complexes are rapidly turned over and degraded in mammalian cells in the absence of direct interaction with p120 or a p120 family member.
- calcium(2+) (small molecule) up-regulates the activity of CDH1 by chemical activation.
  Evidence (PMID 22535893; Homo sapiens): Cadherins are Ca(2+)-dependent cell-cell adhesion molecules that play critical roles in animal morphogenesis.
- ADAM10 (Disintegrin and metalloproteinase domain-containing protein 10) up-regulates the activity of CDH1 by cleavage.
  Evidence (PMID 26284334; Homo sapiens): The ADAM proteases are best known for their role in shedding the extracellular domain of transmembrane proteins. Among the transmembrane proteins shed by ADAM10 are notch, HER2, E-cadherin, CD44, L1 and the EGFR ligands, EGF and betacellulin.
- CDC14B (Dual specificity protein phosphatase CDC14B) up-regulates the activity of CDH1 by dephosphorylation.
  Evidence (PMID 18662541; Homo sapiens): Cdc14B activates APC/C Cdh1 after DNA damage in G2. Importantly, after DNA damage, thein vivo phosphorylation of wild type Cdh1 - but not that of Cdh1 (4xA) - increased after Cdc14B silencing (XREF_FIG), indicating that in response to genotoxic stress, Cdc14B dephosphorylates Cdh1 on the four sites phosphorylated by Cdk2.
- USP28 (Ubiquitin carboxyl-terminal hydrolase 28) stabilizes CDH1 by deubiquitination.
  Evidence (PMID 18662541): Usp28 deubiquitylates and consequently stabilizes Claspin in response to DNA damage
- CDK1 (Cyclin-dependent kinase 1) up-regulates the activity of CDH1 by phosphorylation.
  Evidence (PMID 18500339; Homo sapiens): We show that adequate accumulation of Cin8 and Kip1 requires inactivation of the anaphase promoting complex-activator Cdh1 through sequential phosphorylation by Cdk1 and polo kinase. We show that adequate accumulation of Cin8 and Kip1 requires inactivation of the anaphase-promoting complex-activator Cdh1 through sequential phosphorylation by Cdk1 and polo kinase.
- CSNK2A1 (Casein kinase II subunit alpha) up-regulates the activity of CDH1 by phosphorylation at Ser851 (SLSSLNSsESDKDQD), Ser853 (SSLNSSEsDKDQDYD), Ser838 (LVFDYEGsGSEAASL).
  Evidence (PMID 10671552; Mus musculus, NIH-3T3 cell): Casein kinase II phosphorylation of E-cadherin increases E-cadherin/beta-catenin interaction and strengthens cell-cell adhesion.   Under these conditions, phosphorylation of the E-cadherin double mutant S853A/S855A was reduced by 25% as compared with wt E-cadherin.   Expression of the E-cadherin double mutant S853A/S855A in NIH3T3 cells expressing Wnt-1 reduces cell-cell adhesion.
  Evidence (PMID 10671552; Mus musculus, NIH-3T3 cell): Casein kinase II phosphorylation of E-cadherin increases E-cadherin/beta-catenin interaction and strengthens cell-cell adhesion.   All mutants showed a clear reduction in phosphorylation. Phosphorylation was completely abolished in the single mutant S855A and the double mutant S853/855A, and phosphorylation in S840A and S853A mutants was reduced to 43 and 28% that of wt GST-ECT.   Expression of the E-cadherin double mutant S853A/S855A in NIH3T3 cells expressing Wnt-1 reduces cell-cell adhesion.
- GSK3B (Glycogen synthase kinase-3 beta) up-regulates the activity of CDH1 by phosphorylation at Ser847 (SEAASLSsLNSSESD).
  Evidence (PMID 10671552; in vitro): Phosphorylation of the E-cadherin Cytoplasmic Domain by CKII and GSK-3β Increases the Binding to β-catenin. pre-phosphorylation by CKII at Ser-855 and/or Ser-853 of E-cadherin is required before GSK-3β can phosphorylate at Ser-849.
- PRKD1 (Serine/threonine-protein kinase D1) up-regulates CDH1 by phosphorylation.
  Evidence (PMID 15695390; Homo sapiens, prostate gland cancer cell): Our study has identified e-cadherin as a novel substrate of pkd1, and phosphorylation of e-cadherin by pkd1 is associated with increased cellular aggregation and decreased cellular motility in prostate cancer.
- hsa-miR-148a-3p (microRNA) increases the expression of CDH1 by post transcriptional regulation (indirect).
  Evidence (PMID 33026174; Homo sapiens, CAPAN-2 cell): MiR-148a-3p overexpression increased the expression of E-cadherin, accompanying decreased N-cadherin and vimentin expression.
- hsa-miR-30a-3p (microRNA) increases the expression of CDH1 by post transcriptional regulation.
  Evidence (PMID 26675258; Homo sapiens, OV-2008 cell): The overexpression of miR-30a restored E-cadherin levels, and inhibited the expression of both vimentin and Snail.
- hsa-mir-494-3p (microRNA) increases the expression of CDH1 by post transcriptional regulation.
  Evidence (PMID 25955111; Homo sapiens, breast cancer cell): In the present study, significant upregulation of E-cadherin and downregulation of N-cadherin, vimentin and α-SMA were observed in the miR-494 mimic-transfected cells compared to the control cells, indicating suppression of EMT following miR-494 transfection in breast cancer cells.
- CTNNA3 (Catenin alpha-3) up-regulates the quantity of CDH1 by relocalization.
  Evidence (PMID 21598020; Homo sapiens, colonic cancer cell): Overexpression of CTNNA3 in a CTNNA1 negative colon carcinoma cell line resulted in the reassembly of the adherens and tight junctions through the recruitment of CTNNA3 interacting partners such as E-cadherin, β-catenin, plakoglobin, and ZO-14
- α-Catenin (protein family: CTNNA2, CTNNA1, CTNNA3) up-regulates the quantity of CDH1 by relocalization.
  Evidence (PMID 21598020; Homo sapiens, colonic cancer cell): Overexpression of CTNNA3 in a CTNNA1 negative colon carcinoma cell line resulted in the reassembly of the adherens and tight junctions through the recruitment of CTNNA3 interacting partners such as E-cadherin, β-catenin, plakoglobin, and ZO-14
- ATXN1 (Ataxin-1) increases the expression of CDH1 by transcriptional regulation.
  Evidence (PMID 21315774; Homo sapiens): Overexpression of the CtBP2 protein enhanced the repression activity of the E-cadherin promoter in a dose-dependent manner, whereas overexpression of ataxin-1 increased the activity of the E-cadherin promoter in a dose-dependent manner
- CBX7 (Chromobox protein homolog 7) increases the expression of CDH1 by transcriptional regulation (indirect).
  Evidence (PMID 19706751; Homo sapiens, thyroid cancer cell): We confirmed by coimmunoprecipitation that CBX7 physically interacts with the HDAC2 protein and is able to inhibit its activity. Then, we showed that both these proteins bind the E-cadherin promoter and that CBX7 up-regulates E-cadherin expression.
- MEIS2 (Homeobox protein Meis2) increases the expression of CDH1 by transcriptional regulation.
  Evidence (PMID 21746878; Homo sapiens, MCF-7 cell): We show that the Pbx1 and Meis2 homeodomain proteins interact with Klf4 and can be recruited to DNA elements comprising a Klf4 site or G C box, with adjacent Meis and Pbx sites. Meis2d and Pbx1a activate expression of p15(Ink4a) and E-cadherin, dependent on the Meis2d transcriptional activation domain. We suggest a model in which genes with Klf4 sites can be cooperatively activated by Meis2/Pbx1 and Klf4, dependent primarily on recruitment by Klf4.
- PBX1 (Pre-B-cell leukemia transcription factor 1) increases the expression of CDH1 by transcriptional regulation.
  Evidence (PMID 21746878; Homo sapiens, MCF-7 cell): We show that the Pbx1 and Meis2 homeodomain proteins interact with Klf4 and can be recruited to DNA elements comprising a Klf4 site or G C box, with adjacent Meis and Pbx sites. Meis2d and Pbx1a activate expression of p15(Ink4a) and E-cadherin, dependent on the Meis2d transcriptional activation domain. We suggest a model in which genes with Klf4 sites can be cooperatively activated by Meis2/Pbx1 and Klf4, dependent primarily on recruitment by Klf4.
- YBX1 (Y-box-binding protein 1) increases the expression of CDH1 by transcriptional regulation (indirect).
  Evidence (PMID 17072343; Homo sapiens, ovary cancer cell): YB-1 knockdown by siRNA upregulated 344 genes, including MDR1, thymidylate synthetase, S100 calcium binding protein and cyclin B, and downregulated 534 genes, including CXCR4, N-myc downstream regulated gene 1, E-cadherin and phospholipase C.
- CDK2 (Cyclin-dependent kinase 2) destabilizes CDH1 by phosphorylation at Ser36 (HPGFDAEsYTFTVPR), Thr40 (DAESYTFtVPRRHLE).
  Evidence (PMID 23972993; For phosphorylated residues see Figure 7): Priming phosphorylation of Cdh1 by the Cdk2/cyclin A kinase complex allows Plk1 to bind to Cdh1 and phosphorylate Cdh1 at Ser138 and Ser146. Phosphorylation of Cdh1 at Ser138 and Ser146 then triggers its interaction with, and subsequent ubiquitination by, SCFbeta-TRCP
- CDK2 (Cyclin-dependent kinase 2) down-regulates the activity of CDH1 by phosphorylation.
  Evidence (PMID 23972993; Homo sapiens): Because the APC and Cdh1 E3 ubiquitin ligase activity is inhibited by Cdk2 and cyclin A in the late G1/S phase, these results indicate that an as-yet-unidentified E3 ligase, other than Cdh1 itself, might be responsible for mediating the degradation of Cdh1 during this period. Taken together, these results indicate that phosphorylation of Cdh1 by the Cdk2 and cyclin A complex not only is responsible for terminating the E3 ligase activity of Cdh1, but may also serve as a degradation signal for Cdh1.
- CDK5 (Cyclin-dependent kinase 5) down-regulates the activity of CDH1 by phosphorylation.
  Evidence (PMID 22836916; Homo sapiens): Using both the Cdk inhibitor roscovitine and an RNA interference strategy, it was also demonstrated that Cdh1 was phosphorylated by Cdk5, an enzyme that can be persistently activated when bound to p25 [ xref ], the proteolytic product of p35 that has previously been shown to accumulate in the neurons of patients with Alzheimer's disease [ xref ].
- CHEK1 (Serine/threonine-protein kinase Chk1) down-regulates the activity of CDH1 by phosphorylation.
  Evidence (PMID 32345958; Homo sapiens): Phosphorylation of Cdh1 by Chk1 promotes recognition of Cdh1 by SCF betaTRCP1. These data suggest that Chk1 negatively regulates APC/C Cdh1 activity by both promoting Cdh1 destruction and by destabilizing its association with the APC/C.
- CSNK1A1 (Casein kinase I isoform alpha) down-regulates the activity of CDH1 by phosphorylation at Ser844 (GSGSEAAsLSSLNSS).
  Evidence (PMID 17353278): Casein kinase 1 is a novel negative regulator of E-cadherin-based cell-cell contacts CK1 colocalizes with E-cadherin and phosphorylates the cytoplasmic domain of E-cadherin in vitro and in a cell culture system. We show that the major CK1 phosphorylation site of E-cadherin is serine 846
- CSNK1D (Casein kinase I isoform delta) down-regulates the activity of CDH1 by phosphorylation at Ser844 (GSGSEAAsLSSLNSS).
  Evidence (PMID 17353278): Casein kinase 1 is a novel negative regulator of E-cadherin-based cell-cell contacts CK1 colocalizes with E-cadherin and phosphorylates the cytoplasmic domain of E-cadherin in vitro and in a cell culture system. We show that the major CK1 phosphorylation site of E-cadherin is serine 846
- CSNK1E (Casein kinase I isoform epsilon) down-regulates the activity of CDH1 by phosphorylation at Ser844 (GSGSEAAsLSSLNSS).
  Evidence (PMID 17353278): Casein kinase 1 is a novel negative regulator of E-cadherin-based cell-cell contacts CK1 colocalizes with E-cadherin and phosphorylates the cytoplasmic domain of E-cadherin in vitro and in a cell culture system. We show that the major CK1 phosphorylation site of E-cadherin is serine 846
- CyclinA2/CDK2 (complex: CCNA2, CDK2) destabilizes CDH1 by phosphorylation at Thr40 (DAESYTFtVPRRHLE), Ser36 (HPGFDAEsYTFTVPR).
  Evidence (PMID 23972993; For phosphorylated residues see Figure 7): Priming phosphorylation of Cdh1 by the Cdk2/cyclin A kinase complex allows Plk1 to bind to Cdh1 and phosphorylate Cdh1 at Ser138 and Ser146. Phosphorylation of Cdh1 at Ser138 and Ser146 then triggers its interaction with, and subsequent ubiquitination by, SCFbeta-TRCP
- MAK (Serine/threonine-protein kinase MAK) down-regulates CDH1 by phosphorylation.
  Evidence (PMID 21986944; Homo sapiens): Finally, we speculate that there are two mechanisms whereby MAK inactivates CDH1 : the first is kinase dependent inactivation, modeled after CDK, where phosphorylation dissociates CDH1 from APC/C; the second is through physical binding of CDH1 with MAK. These results suggest a cell cycle-dependent phosphorylation of CDH1 by MAK.
- PLK1 (Serine/threonine-protein kinase PLK1) destabilizes CDH1 by phosphorylation at Ser146 (LLTFPNSsPGLRRQK); target modified by phosphorylation:Ser36;Thr40.
  Evidence (PMID 23972993; For phosphorylated residues see Figure 7): Priming phosphorylation of Cdh1 by the Cdk2/cyclin A kinase complex allows Plk1 to bind to Cdh1 and phosphorylate Cdh1 at Ser138 and Ser146. Phosphorylation of Cdh1 at Ser138 and Ser146 then triggers its interaction with, and subsequent ubiquitination by, SCFbeta-TRCP
- PRKCD (Protein kinase C delta type) down-regulates the activity of CDH1 by phosphorylation at Thr790 (TRNDVAPtLMSVPRY).
  Evidence (PMID 27203386; Cricetulus griseus): Phosphorylation of E-cadherin at threonine 790 by protein kinase Cδ reduces β-catenin binding and suppresses the function of E-cadherin.
- SRC (Proto-oncogene tyrosine-protein kinase Src) destabilizes CDH1 by phosphorylation at Tyr754 (DTRDNVYyYDEEGGG), Tyr797 (TLMSVPRyLPRPANP), Tyr753 (DDTRDNVyYYDEEGG).
  Evidence (PMID 27203386; Homo sapiens): In addition, the phosphorylation of E-cadherin Tyr753 and Tyr754 by Src recruits the binding of Hakai, a Cbl like E3 ubiquitin ligase, leading to ubiquitination and endocytosis of the E, cadherin, beta, and catenin complex .
  Evidence (PMID 31286874): Activated c-Src phosphorylated E-cadherin at the tyrosine 797 site to initiate RNF43-mediated E-cadherin ubiquitination at lysine 816 and subsequent degradation
- TBK1 (Serine/threonine-protein kinase TBK1) down-regulates the activity of CDH1 by phosphorylation.
  Evidence (PMID 33310066; Homo sapiens): Inhibition of TBK1 increases association of Cdh1 with APC1. It was found that TBK1 phosphorylates both Cdc20 as well as Cdh1 (Figure 2F).
- CTBP1 (C-terminal-binding protein 1) represses the expression of CDH1 by transcriptional regulation.
  Evidence (PMID 21681822; Homo sapiens): Carboxyl-terminal binding protein 1 (CtBP1) is a transcriptional co-repressor with oncogenic potential. We found CtBP1 was recruited to the promoter regions of Brca1 and E-cadherin genes in breast cancer cells.
- CTBP2 (C-terminal-binding protein 2) represses the expression of CDH1 by transcriptional regulation.
  Evidence (PMID 21315774; Homo sapiens, HEK-293T cell): Overexpression of the CtBP2 protein enhanced the repression activity of the E-cadherin promoter in a dose-dependent manner, whereas overexpression of ataxin-1 increased the activity of the E-cadherin promoter in a dose-dependent manner
- HDAC3 (Histone deacetylase 3) represses the expression of CDH1 by transcriptional regulation.
  Evidence (PMID 25726523; Homo sapiens, breast cancer cell): GATA1 is a new substrate of p21-activated kinase 5 (PAK5), which is phosphorylated on serine 161 and 187 (S161 and S187). GATA1 recruits HDAC3/4 to E-cadherin promoter, which is reduced by GATA1 S161A S187A mutant. These data indicate that phosphorylated GATA1 recruits more HDAC3/4 to promote transcriptional repression of E-cadherin, leading to the EMT of breast cancer cells.
- HDAC4 (Histone deacetylase 4) represses the expression of CDH1 by transcriptional regulation.
  Evidence (PMID 25726523; Homo sapiens, breast cancer cell): GATA1 is a new substrate of p21-activated kinase 5 (PAK5), which is phosphorylated on serine 161 and 187 (S161 and S187). GATA1 recruits HDAC3/4 to E-cadherin promoter, which is reduced by GATA1 S161A S187A mutant. These data indicate that phosphorylated GATA1 recruits more HDAC3/4 to promote transcriptional repression of E-cadherin, leading to the EMT of breast cancer cells.
- HIF1A (Hypoxia-inducible factor 1-alpha) represses the expression of CDH1 by transcriptional regulation.
  Evidence (PMID 23093058; Homo sapiens): After exposure to hypoxia, HIF-1α protein was up-regulated, both mRNA and protein levels of E-cadherin were down-regulated and MMP-2 was up-regulated, while HIF-1α mRNA showed no significant change.
- MTA1 (Metastasis-associated protein MTA1) represses the expression of CDH1 by transcriptional regulation (indirect).
  Evidence (PMID 18719363; Homo sapiens, OVCAR-3 cell): MTA1 overexpression resulted in downregulation of E-cadherin and MTA3 expression and enhanced expression of the transcriptional repressors SNAIL and SLUG.
- NOTCH1 (Neurogenic locus notch homolog protein 1) represses the expression of CDH1 by transcriptional regulation.
  Evidence (PMID 23973264; Homo sapiens, endothelial cell): In immortalized endothelial cells, Notch-1 indirectly represses E-cadherin gene expression through E-boxes in its promoter, inducing an EMT phenotype
- SALL4 (Sal-like protein 4) represses the expression of CDH1 by transcriptional regulation (indirect).
  Evidence (PMID 23954296; Homo sapiens, breast cancer cell line): Our shRNA-mediated SALL4 knockdown system and SALL4 overexpression system revealed that SALL4 suppresses the expression of adhesion gene CDH1, and positively regulates the CDH1 suppressor ZEB1.
- SNAI1 (Zinc finger protein SNAI1) down-regulates the quantity of CDH1 by transcriptional regulation (indirect).
  Evidence (PMID 19055748; Homo sapiens): Taken together these results suggest that SNAI1 functional blockade is leading to partial re-expression of E-cadherin (i.e. at the level of transcription), to a decrease in PAI-1 and to a more collective migration, while the parental cells expressing SNAI1 have less E-cadherin, more PAI 1, and migrate individually. We suggest that the present study establishes a relation between SNAI1 function, PAI-1 distribution and EMT status.
- SNAI1 (Zinc finger protein SNAI1) represses the expression of CDH1 by transcriptional regulation.
  Evidence (PMID 15311212; Homo sapiens): Known E-cadherin transcriptional repressors, such as SLUG (SNAI2), SIP1 (ZEB2), TWIST1, SNAIL (SNAI1) and ZEB1 (TCF8), but not E12/E47 (TCF3), had a lack of upregulation in cells expressing mutated E-cadherin compared to WT.
- SNAI2 (Zinc finger protein SNAI2) represses the expression of CDH1 by transcriptional regulation.
  Evidence (PMID 15311212; Homo sapiens): Known E-cadherin transcriptional repressors, such as SLUG (SNAI2), SIP1 (ZEB2), TWIST1, SNAIL (SNAI1) and ZEB1 (TCF8), but not E12/E47 (TCF3), had a lack of upregulation in cells expressing mutated E-cadherin compared to WT.
- TBX3 (T-box transcription factor TBX3) represses the expression of CDH1 by transcriptional regulation (indirect).
  Evidence (PMID 25595898; Homo sapiens): AKT phosphorylation potentiates the ability of TBX3 to repress the transcription of the E-cadherin gene
- TCF3 (Transcription factor E2-alpha) represses the expression of CDH1 by transcriptional regulation.
  Evidence (PMID 26212009; Homo sapiens, breast cancer cell): The p21-activated kinase 5 (PAK5) is overexpressed in advanced cancer and the transcription factor E47 is a direct repressor of E-cadherin and inducer of epithelial-mesenchymal transition (EMT).  In this study, we found that PAK5-mediated E47 phosphorylation promoted EMT in advanced colon cancer. PAK5 interacted with E47 and phosphorylated E47 on Ser39 under hepatocyte growth factor (HGF) stimulation
- TWIST1 (Twist-related protein 1) represses the expression of CDH1 by transcriptional regulation.
  Evidence (PMID 15311212; Homo sapiens): Known E-cadherin transcriptional repressors, such as SLUG (SNAI2), SIP1 (ZEB2), TWIST1, SNAIL (SNAI1) and ZEB1 (TCF8), but not E12/E47 (TCF3), had a lack of upregulation in cells expressing mutated E-cadherin compared to WT.
- TWIST2 (Twist-related protein 2) represses the expression of CDH1 by transcriptional regulation.
  Evidence (PMID 19581928; Homo sapiens): We showed aberrant IL-6 production and STAT3 activation in MCF-7 cells that constitutively express Twist, a metastatic regulator and direct transcriptional repressor of E-cadherin.
- ZEB1 (Zinc finger E-box-binding homeobox 1) represses the expression of CDH1 by transcriptional regulation.
  Evidence (PMID 15311212; Homo sapiens): Known E-cadherin transcriptional repressors, such as SLUG (SNAI2), SIP1 (ZEB2), TWIST1, SNAIL (SNAI1) and ZEB1 (TCF8), but not E12/E47 (TCF3), had a lack of upregulation in cells expressing mutated E-cadherin compared to WT.
- ZEB2 (Zinc finger E-box-binding homeobox 2) represses the expression of CDH1 by transcriptional regulation.
  Evidence (PMID 11430829; Homo sapiens): SIP 1 downregulates mammalian E-cadherin transcription via binding to both conserved E2 boxes of the minimal E-cadh promoter.SIP1 induction resulted in the loss of cell-cell adhesion, in activation of invasion and in at random, multidirectional migration instead of unidirectional coherent migration (required in neurulation).
  Evidence (PMID 15311212; Homo sapiens): Known E-cadherin transcriptional repressors, such as SLUG (SNAI2), SIP1 (ZEB2), TWIST1, SNAIL (SNAI1) and ZEB1 (TCF8), but not E12/E47 (TCF3), had a lack of upregulation in cells expressing mutated E-cadherin compared to WT.
- ZNF503 (Zinc finger protein 503) represses the expression of CDH1 by transcriptional regulation (indirect).
  Evidence (PMID 25538248; Mus musculus): We asked whether higher pFAK staining in cells expressing Zpo2 correlates with reduced E-cadherin levels. Immunostaining for E-cadherin in the EpH4.9 and PyMT stable cell lines indicated a decrease in overall E-cadherin staining in Zpo2-overexpressing cells compared with the control (Fig. 6C). Similarly, Western blot analysis indicated a reduction in E-cadherin expression in Zpo2-expressing cells compared with the control (Fig. 6D).
- MARCHF8 (E3 ubiquitin-protein ligase MARCHF8) destabilizes CDH1 by ubiquitination.
  Evidence (PMID 33540066; Homo sapiens): Inhibiting proteasome activity with MG132 prevented CDH1 and beta2M degradation, indicating that MARCH8 might be targeting CDH1 and beta2M for proteasomal degradation. We demonstrated that MARCH8 interacts with and ubiquitinates CDH1 and beta2M.
- RNF43 (E3 ubiquitin-protein ligase RNF43) destabilizes CDH1 by ubiquitination at Lys816 (NFIDENLkAADTDPT).
  Evidence (PMID 31286874; Homo sapiens): To identify the E-cadherin ubiquitination site, we individually mutated three lysines in its cytoplasmic domain, including K816A, K855A, and K871A, of which E-cad K816A failed to restore E-cadherin ubiquitination (Additional file xref : Figure S3D), indicating that RNF43 ubiquitinated E-cadherin at the cytoplasmic lysine 816. Together , these results suggest that RNF43 potentially downregulates E-cadherin in lung adenocarcinoma in the context of c-Src activation .
- SCF-betaTRCP (complex: SKP1, CUL1, BTRC) destabilizes CDH1 by ubiquitination; target modified by phosphorylation:Ser146.
  Evidence (PMID 23972993; For phosphorylated residues see Figure 7): Priming phosphorylation of Cdh1 by the Cdk2/cyclin A kinase complex allows Plk1 to bind to Cdh1 and phosphorylate Cdh1 at Ser138 and Ser146. Phosphorylation of Cdh1 at Ser138 and Ser146 then triggers its interaction with, and subsequent ubiquitination by, SCFbeta-TRCP